Receptor: Sstr2
Organism: Mus musculus
Protein name: Somatostatin receptor type 2

Ligands in cell-cell communication lists:
- Cort (Cortistatin): listed by Baccin 2020, Cain 2020, CellChatDB v2, CellTalkDB, ConnectomeDB2025, LIANA mouse consensus, NeuronChatDB, NicheNet v1, OmniPath ligrecextra, Skelly 2018, Yuzwa 2016; SOMATOSTATIN signalling; secreted signaling; KEGG: mmu04080; Neuropeptide; inferred from the human pair; stimulation; secreted ligand; curators' verdict: not expressed; PMID 12145348, 9125122, 9650799, 10598788, 15333679
- Sst (Somatostatin): listed by Baccin 2020, Cain 2020, CellChatDB v2, CellTalkDB, ConnectomeDB2025, LIANA mouse consensus, NeuronChatDB, NicheNet v1, OmniPath ligrecextra, Skelly 2018, Yuzwa 2016; SOMATOSTATIN signalling; secreted signaling; KEGG: mmu04080; Neuropeptide; inferred from the human pair; stimulation; secreted ligand; curators' verdict: not expressed; PMID 10433861, 1346068, 7988476, 8702767, 9652348, 10598788, 15333679, 11520208, 9650799, 9784130, 8769372, 35578016, 36138141, 9724791, 35595746, 35446253, 35739238
- Shank1 (SH3 and multiple ankyrin repeat domains protein 1): listed by Baccin 2020, Cain 2020, LIANA mouse consensus, OmniPath ligrecextra, Skelly 2018; membrane ligand; curators' verdict: not expressed; PMID 11087996, 10551867
- Agt (Angiotensinogen): listed by NicheNet v1; predicted
- Anxa1 (Annexin A1): listed by NicheNet v1; predicted
- Apln (Apelin): listed by NicheNet v1; predicted
- App (Amyloid-beta precursor protein): listed by NicheNet v1; predicted
- C3 (Complement C3): listed by NicheNet v1; predicted
- Ccl19 (C-C motif chemokine 19): listed by NicheNet v1; predicted
- Ccl20 (C-C motif chemokine 20): listed by NicheNet v1; predicted
- Ccl21a (C-C motif chemokine 21a): listed by NicheNet v1; predicted
- Ccl25 (C-C motif chemokine 25): listed by NicheNet v1; predicted
- Ccl28 (C-C motif chemokine 28): listed by NicheNet v1; predicted
- Ccl5 (C-C motif chemokine 5): listed by NicheNet v1; predicted
- Cxcl1 (Growth-regulated alpha protein): listed by NicheNet v1; predicted
- Cxcl10 (C-X-C motif chemokine 10): listed by NicheNet v1; predicted
- Cxcl11 (C-X-C motif chemokine 11): listed by NicheNet v1; predicted
- Cxcl12 (Stromal cell-derived factor 1): listed by NicheNet v1; predicted
- Cxcl13 (C-X-C motif chemokine 13): listed by NicheNet v1; predicted
- Cxcl16 (C-X-C motif chemokine 16): listed by NicheNet v1; predicted
- Cxcl2 (C-X-C motif chemokine 2): listed by NicheNet v1; predicted
- Cxcl5 (C-X-C motif chemokine 5): listed by NicheNet v1; predicted
- Cxcl9 (C-X-C motif chemokine 9): listed by NicheNet v1; predicted
- Gal (Galanin peptides): listed by NicheNet v1; predicted
- Gm13306: listed by NicheNet v1; predicted
- Hc: listed by NicheNet v1; predicted
- Hebp1 (Heme-binding protein 1): listed by NicheNet v1; predicted
- Insl5 (Insulin-like peptide INSL5): listed by NicheNet v1; predicted
- Kng1 (Kininogen-1): listed by NicheNet v1; predicted
- Nms (Neuromedin-S): listed by NicheNet v1; predicted
- Nmu (Neuromedin-U): listed by NicheNet v1; predicted
- Npb (Neuropeptide B): listed by NicheNet v1; predicted
- Npw: listed by NicheNet v1; predicted
- Npy (Pro-neuropeptide Y): listed by NicheNet v1; predicted
- Pdyn (Proenkephalin-B): listed by NicheNet v1; predicted
- Penk (Proenkephalin-A): listed by NicheNet v1; predicted
- Pf4 (Platelet factor 4): listed by NicheNet v1; predicted
- Pmch (Pro-MCH): listed by NicheNet v1; predicted
- Pnoc (Prepronociceptin): listed by NicheNet v1; predicted
- Pomc (Pro-opiomelanocortin): listed by NicheNet v1; predicted
- Ppbp: listed by NicheNet v1; predicted
- Ppy (Pancreatic polypeptide prohormone): listed by NicheNet v1; predicted
- Pyy (Peptide YY): listed by NicheNet v1; predicted
- Rln3 (Relaxin-3): listed by NicheNet v1; predicted
- Saa1 (Serum amyloid A-1 protein): listed by NicheNet v1; predicted